MNXR196418: (R)-2-hydroxyisocaproyl-CoA dehydratase

Reaction: 4-methylpent-2-enoyl-CoA + H2O = (R)-2-hydroxy-4-methylpentanoyl-CoA
Mass and charge balanced.
EC numbers: 4.2.1.157 ((R)-2-hydroxyisocaproyl-CoA dehydratase)

The same reaction in each source database:
- Rhea 46924: (R)-2-hydroxy-4-methylpentanoyl-CoA = 4-methylpent-2-enoyl-CoA + H2O
- SABIO-RK 15549: (R)-2-Hydroxyisocaproyl-CoA = H2O + 2-Isocaprenoyl-CoA
